PDE3A (Homo sapiens): relations recorded in KEGG
The pairs below are inferred automatically from reactions and complexes. Any citations are for those, not for the pair itself.

PDE3A catalyses a step that precedes the step catalysed by ACSL4 [PMID 8884271, 9210593, 9419816, 10725373, 10872825, 10906126 and 14 more]; ACSM5; ACSS2; ADPGK; ASNS; ASS1; CARNS1; FBP1; HLCS; LIPT1; NADSYN1; PPCS; SEPHS1; SLC27A5.